# Piroctone
KEGG drug group DG02900

Members
  D05504  Piroctone (USAN/INN)
  D05505  Piroctone olamine (USAN)
